RHEA:57120: 1-octadecanoyl-2-(5Z,8Z,11Z,14Z-eicosatetraenoyl)-sn-glycero-3-phosphocholine + N-(acetyl)-sphing-4-enine = 1-octadecanoyl-N-(acetyl)-sphing-4-enine + 2-(5Z,8Z,11Z,14Z)-eicosatetraenoyl-sn-glycero-3-phosphocholine

Left side:
- 1-octadecanoyl-2-(5Z,8Z,11Z,14Z-eicosatetraenoyl)-sn-glycero-3-phosphocholine [1-stearoyl-2-arachidonoyl-sn-glycero-3-phosphocholine]: CHEBI:74965; formula C46H84NO8P, charge 0; SMILES CCCCC/C=C\C/C=C\C/C=C\C/C=C\CCCC(=O)O[C@H](COC(=O)CCCCCCCCCCCCCCCCC)COP(=O)([O-])OCC[N+](C)(C)C
- N-(acetyl)-sphing-4-enine [N-acetylsphingosine]: CHEBI:46979; formula C20H39NO3, charge 0; SMILES CCCCCCCCCCCCC/C=C/[C@@H](O)[C@H](CO)NC(C)=O
Right side:
- 1-octadecanoyl-N-(acetyl)-sphing-4-enine [1-O-stearoyl-N-acetylsphingosine]: CHEBI:76074; formula C38H73NO4, charge 0; SMILES CCCCCCCCCCCCC/C=C/[C@@H](O)[C@H](COC(=O)CCCCCCCCCCCCCCCCC)NC(C)=O
- 2-(5Z,8Z,11Z,14Z)-eicosatetraenoyl-sn-glycero-3-phosphocholine [2-arachidonoyl-sn-glycero-3-phosphocholine]: CHEBI:76079; formula C28H50NO7P, charge 0; SMILES CCCCC/C=C\C/C=C\C/C=C\C/C=C\CCCC(=O)O[C@H](CO)COP(=O)([O-])OCC[N+](C)(C)C
Reaction SMILES (left to right): CCCCC/C=C\C/C=C\C/C=C\C/C=C\CCCC(=O)O[C@H](COC(=O)CCCCCCCCCCCCCCCCC)COP(=O)([O-])OCC[N+](C)(C)C.CCCCCCCCCCCCC/C=C/[C@@H](O)[C@H](CO)NC(C)=O>>CCCCCCCCCCCCC/C=C/[C@@H](O)[C@H](COC(=O)CCCCCCCCCCCCCCCCC)NC(C)=O.CCCCC/C=C\C/C=C\C/C=C\C/C=C\CCCC(=O)O[C@H](CO)COP(=O)([O-])OCC[N+](C)(C)C
Status: approved, chemically balanced.
Specific form of: N-(acetyl)-sphing-4-enine + a 1,2-diacyl-sn-glycero-3-phosphocholine = 1-O-acyl-N-(acetyl)-sphing-4-enine + a 2-acyl-sn-glycero-3-phosphocholine (RHEA:44512)

Enzymes curated in Swiss-Prot (5 proteins, 5 organisms):
- Homo sapiens (Human): PLA2G15, Lysosomal phospholipase A and acyltransferase (Q8NCC3; physiological direction left-to-right; experimental; PMID:29724779)
- Bos taurus (Bovine): PLA2G15, Lysosomal phospholipase A and acyltransferase (Q8WMP9; physiological direction left-to-right; by similarity)
- Canis lupus familiaris (Dog) (Canis familiaris): PLA2G15, Lysosomal phospholipase A and acyltransferase (Q6XPZ3; physiological direction left-to-right; by similarity)
- Mus musculus (Mouse): Pla2g15, Lysosomal phospholipase A and acyltransferase (Q8VEB4; physiological direction left-to-right; by similarity)
- Rattus norvegicus (Rat): Pla2g15, Lysosomal phospholipase A and acyltransferase (Q675A5; physiological direction left-to-right; by similarity)

Literature: PMID:29724779
